MetaCyc pathway: dTDP-L-olivose biosynthesis

7 reactions in ModelSEED biochemistry, ordered through shared intermediates.

1. rxn01675 | dTTP:alpha-D-glucose-1-phosphate thymidylyltransferase | H+ + Glucose-1-phosphate + TTP <=> PPi + dTDPglucose | EC 2.7.7.24; dG'0 0.2 +/- 0.0 kcal/mol (openTECR)
2. rxn01997 | dTDPglucose 4,6-hydro-lyase | dTDPglucose => H2O + dTDP-4-oxo-6-deoxy-D-glucose | EC 4.2.1.46; dG'0 -9.4 +/- 0.8 kcal/mol (eQuilibrator)
3. rxn04290 | R06428 | dTDP-4-oxo-6-deoxy-D-glucose => H2O + dTDP 1-ester with (6R)-5,6-dihydro-4-hydroxy-6-methyl-5-oxo-2H-pyran | EC 4.2.1.-
4. rxn23266 | RXN-12943.c | dTDP 1-ester with (6R)-5,6-dihydro-4-hydroxy-6-methyl-5-oxo-2H-pyran <=> dTDP-3,4-dioxo-2,6-dideoxy-D-glucose | dG'0 0.0 +/- 0.0 kcal/mol (eQuilibrator)
5. rxn39505 | dTDP-4-oxo-2,6-dideoxy-D-glucose:NADP+ 3-oxidoreductase | NADPH + H+ + dTDP-3,4-dioxo-2,6-dideoxy-D-glucose <=> NADP + dTDP-4-oxo-2,6-dideoxy-alpha-D-glucose | EC 1.1.1.384; dG'0 -2.2 +/- 0.4 kcal/mol (eQuilibrator)
6. rxn23253 | dTDP-4-oxo-2,6-dideoxy-D-glucose 3,5-epimerase | dTDP-4-oxo-2,6-dideoxy-alpha-D-glucose <=> dTDP-4-dehydro-2,6-dideoxy-beta-L-galactose | EC 5.1.3.-; dG'0 0.0 +/- 0.0 kcal/mol (eQuilibrator)
7. rxn23254 | dTDP-4,6-dihydroxy-2-methyloxan-3-one 4-ketoreductase | NADP + dTDP-L-olivose <=> NADPH + H+ + dTDP-4-dehydro-2,6-dideoxy-beta-L-galactose | EC 1.1.1.-; dG'0 2.2 +/- 0.4 kcal/mol (eQuilibrator)

Classes: dTDP-sugar Biosynthesis; Sugar Nucleotide Biosynthesis; Sugar Biosynthesis; Carbohydrate Biosynthesis

Contained in: superpathway of dTDP-glucose-derived antibiotic building blocks biosynthesis

Contains: dTDP-L-rhamnose biosynthesis